Organism: Mus musculus

Receptors in cell-cell communication lists:
- Adgrl1 (Adhesion G protein-coupled receptor L1): listed by CellChatDB v2, ConnectomeDB2025; ADGRL signalling; cell-cell contact; inferred from the human pair; PMID 25728924, 34022279, 27091502, 35907405, 30477585
- Adgrl2 (Adhesion G protein-coupled receptor L2): listed by CellChatDB v2; ADGRL signalling; cell-cell contact; PMID 25728924, 34022279, 27091502, 35907405
- Adgrl3 (Adhesion G protein-coupled receptor L3): listed by CellChatDB v2; ADGRL signalling; cell-cell contact; PMID 25728924, 34022279, 27091502, 35907405
- Mtnr1b (Melatonin receptor type 1B): listed by NicheNet v1; predicted

Ligand: Tenm3
Protein name: Teneurin-3